Reaction: Glutathione episulfonium ion <-> S-[2-(N7-Guanyl)ethyl]-N-acetyl-L-cysteine (SABIO-RK)
Pathways: Metabolism of xenobiotics by cytochrome P450
KEGG Reaction: R07119